Selenate: biotransformation pathway (enviPath, EAWAG-BBD)

Selenium is naturally found in fossil fuels, shales, alkaline soils and as a constituent in over 40 minerals (i.e. ferroselite, challomenite, schmeiderite). Extensive deaths and deformities in waterfowl and other wildlife are attributed to micromolar concentrations of selenium at the Kesterton reservoir. The soluble oxyanions selenate (Se(VI)) and selenite (Se(IV)) are the primary forms of selenium in oxic environments. Se(VI) does not readily undergo chemical reduction under physiological conditions of pH and temperature. The toxicity of selenium involves the substitution of selenium for sulfur in thiol-containing proteins. In animals, selenium toxicity is conferred primarily by ingestion of food that is rich in seleniferous compounds (e.g. selenomethionine). Selenium poisoning can result in conditions known as alkali disease and the blind staggers. Plants and microbes can incorporate inorganic selenium oxyanions into their tissues by assimilatory reduction to the level of selenide, followed by their assembly into proteins. At present, only the selenate reductase of Thauera selenatis has been well-characterized. This enzyme is a periplasmic, trimeric enzyme that is very substrate specific and contains molybdenum. It reduces four molecules of selenate to four molecules of selinite ([http://www.ncbi.nlm.nih.gov/pubmed/10525169|Stolz and Oremland, 1999]). Selenate respiring bacteria have been shown to occur in a wide range of environments and not confined to any specific genus. The full impact of their activities on the biogeochemical cycling of selenium is only now being realized. Furthermore, these organisms, and perhaps the enzymes themselves, may be useful in the bioremediation of selenium-contaminated environments.